1,2-ditetradecanoyl-sn-glycerol 3-phosphate (cpd15522) in ModelSEED biochemistry

formula C31H60O8P, charge -1, mass 591.0

BiGG pa140

Formed in:
- H+ + Myristoyl-ACP + 1-tetradecanoyl-sn-glycerol 3-phosphate <=> ACP + 1,2-ditetradecanoyl-sn-glycerol 3-phosphate (rxn08084, EC 2.3.1.51)
- H2O + CDP-1,2-ditetradecanoylglycerol <=> CMP + H+ + 1,2-ditetradecanoyl-sn-glycerol 3-phosphate (rxn08200, EC 3.6.1.26)
- H2O + cardiolipin tetratetradecanoyl <=> 1,2-ditetradecanoyl-sn-glycerol 3-phosphate + Phosphatidylglycerol ditetradecanoyl (rxn08220)
- ATP + 1,2-Diacyl-sn-glycerol ditetradecanoyl <=> ADP + 1,2-ditetradecanoyl-sn-glycerol 3-phosphate (rxn08295, EC 2.7.1.107)
- H2O [inside] + ATP [inside] + 1,2-ditetradecanoyl-sn-glycerol 3-phosphate [inside] => ADP [inside] + Phosphate [inside] + H+ [inside] + 1,2-ditetradecanoyl-sn-glycerol 3-phosphate [outside] (rxn09054)
- H+ + Myristoyl-CoA + 1-tetradecanoyl-sn-glycerol 3-phosphate <=> CoA + 1,2-ditetradecanoyl-sn-glycerol 3-phosphate (rxn10212, EC 2.3.1.51)
Consumed in:
- CTP + 1,2-ditetradecanoyl-sn-glycerol 3-phosphate <=> PPi + CDP-1,2-ditetradecanoylglycerol (rxn08307, EC 2.7.7.41)
- H2O + 1,2-ditetradecanoyl-sn-glycerol 3-phosphate <=> Phosphate + H+ + 1,2-Diacyl-sn-glycerol ditetradecanoyl (rxn09063, EC 3.1.3.4)
- H2O + 1,2-ditetradecanoyl-sn-glycerol 3-phosphate <=> H+ + Myristic acid + 2-tetradecanoyl-sn-glycerol 3-phosphate (rxn09124, EC 3.1.1.32)
- H2O + 1,2-ditetradecanoyl-sn-glycerol 3-phosphate <=> 2 H+ + Myristic acid + 1-tetradecanoyl-sn-glycerol 3-phosphate (rxn09145, EC 3.1.1.4)